MNXR181814: aldehyde dehydrogenase [NAD(P)+]

Reaction: (R)-lactate (MNXM1371362) + 2 H(+) (MNXM1) + NADPH (MNXM738702) = NADP(+) (MNXM5) + (R)-lactaldehyde (MNXM909) + H2O (WATER)
Mass and charge balanced.
Compounds:
- (R)-lactate (MNXM1371362; chebi:16004), C3H5O3, charge -1, SMILES C[C@@H](O)C(=O)[O-]
- H(+) (MNXM1; mnx:PROTON), H, charge 1, SMILES [H+]
- NADPH (MNXM738702; chebi:57783), C21H26N7O17P3, charge -4, SMILES NC(=O)C1=CN([C@@H]2O[C@H](COP(=O)([O-])OP(=O)([O-])OC[C@H]3O[C@@H](N4C=NC5=C4N=CN=C5N)[C@H](OP(=O)([O-])[O-])[C@@H]3O)[C@@H](O)[C@H]2O)C=CC1
- NADP(+) (MNXM5; chebi:58349), C21H25N7O17P3, charge -3, SMILES NC(=O)C1=CC=C[N+]([C@@H]2O[C@H](COP(=O)([O-])OP(=O)([O-])OC[C@H]3O[C@@H](N4C=NC5=C4N=CN=C5N)[C@H](OP(=O)([O-])[O-])[C@@H]3O)[C@@H](O)[C@H]2O)=C1
- (R)-lactaldehyde (MNXM909; chebi:17167), C3H6O2, charge 0, SMILES C[C@@H](O)C=O
- H2O (WATER; mnx:WATER), H2O, charge 0, SMILES [H]O[H]
EC numbers: 1.2.1.5 (aldehyde dehydrogenase [NAD(P)(+)])

The same reaction in each source database:
- ModelSEED rxn36498 (aldehyde dehydrogenase [NAD(P)+]; ALDEHYDE-DEHYDROGENASE-NADORNOP+-RXN.c.metaexp.CPD-358_D-LACTATE_NADP_NADPH; ALDH; aldehyde:NAD(P)+ oxidoreductase): H2O + NADP + D-Lactaldehyde = NADPH + 2 H+ + D-Lactate
